Automatic matches of the figure's words to Homo sapiens gene names (unchecked): BMP4, SMAD1, SMAD5

Caption: Feedback loop on BMP4 pathway mediated by miR-125a/b and miR-23a-24-27a during both the exit of mESCs from naïve state and their neuroectodermal differentiation. Briefly, miR-125a and miR-125b control the exit from the naïve state by targeting the BMP4 co-receptor Dies1, causing BMP4 pathway downregulation. In parallel, the mir-23a-24-27a cluster blocks the apoptotic response of mESCs to BMP4 signaling by targeting Smad5 and allowing the proper differentiation of the neuroectodermal precursors.
Paper: The Key Role of MicroRNAs in Self-Renewal and Differentiation of Embryonic Stem Cells. Giuseppina Divisato, et al. Int J Mol Sci. 2020 Sep;21(17):6285. PMC7504502, F3
Pathway figure: Feedback loop on BMP4 pathway mediated by miR-125a/b and miR-23a-24-27a during both the exit of mESCs from naïve state and their neuroectodermal differentiation
